Text mining of the figure suggests these Homo sapiens genes: TLR2, TLR4, CAT, IMPACT

Caption: Possible mechanism of Lactobacillus alleviating sarcopenia. Lactobacillus can alleviate sarcopenia in various ways. (1) At molecular level, lactobacilli alter the phenotype and quantity of immune cells; enhancing gut barrier affects MAPK and NF-KB signaling pathway, thereby reducing the level of inflammatory factors. It can also regulate the level of antioxidant enzymes, thereby reducing reactive oxygen species (ROS) and malondialdehyde (MDA), inhibiting Nitric Oxide (NO) production, alleviating oxidative stress, and ameliorating sarcopenia. (2) At tissue level, Lactobacillus can increase skeletal muscle glycogen synthesis; reduce glycogen decomposition; promote protein synthesis; reduce protein decompositon and fat accumulation; increase beneficial bacteria and reduce harmful bacteria in the intestine; increase glucose utilization in fat and muscle groups. In addition, Lactobacillus increases the number of short-chain fatty acids (SCFAs) producing bacteria, enhances bile acid synthesis and Cholesterol reverse transport, promotes the production and absorption of vitamins, thereby showing therapeutic activity against sarcopenia. M1, M1 macrophages; M2, M2 macrophages; Tregs, Regulatory T cells; Th17, T helper cell 17 (Created with figdraw.com)
Paper: Probiotics and muscle health: the impact of Lactobacillus on sarcopenia through the gut-muscle axis. Jingjun Zhu, et al. Front Microbiol. 2025;16(NA). PMC11952772, F1
Pathway figure: Possible mechanism of Lactobacillus alleviating sarcopenia
